# Phosphatidylethanolamine N-methyltransferase (PEM1, YGR157W, UniProt P05374); also called PEAMT

Organism: Saccharomyces cerevisiae S288C
EC: 2.1.1.17
Location: Membrane; Multi-pass membrane protein
General function: Involved in phosphatidylethanolamine N-methyltransferas
Specific function: S-adenosyl-L-methionine + phosphatidylethanolamine = S-adenosyl-L-homocysteine + phosphatidyl-N-methylethanolamine

## Reactions
PE(14:0/14:0) + S-Adenosyl-L-methionine => PE-NMe(14:0/14:0) + hydron + S-Adenosylhomocysteine
PE(14:0/14:0) + S-Adenosyl-L-methionine => PE-NMe(16:0/16:0) + hydron + S-Adenosylhomocysteine
PE(16:0/16:0) + S-Adenosyl-L-methionine => PE-NMe(16:0/16:0) + hydron + S-Adenosylhomocysteine
PE(10:0/10:0) + S-Adenosyl-L-methionine => PE-NMe(10:0/10:0) + hydron + S-Adenosylhomocysteine
PE(16:1(9Z)/16:1(9Z)) + S-Adenosyl-L-methionine => PE-NMe(16:1(9Z)/16:1(9Z)) + hydron + S-Adenosylhomocysteine
PE(14:0/16:1(9Z)) + S-Adenosylmethionine => S-Adenosylhomocysteine + phosphatidyl-N-methylethanolamine + hydron
PE(16:1(11Z)/16:1(11Z)) + S-Adenosyl-L-methionine => PE-NMe(16:1(11Z)/16:1(11Z)) + hydron + S-Adenosylhomocysteine
PE(18:0/18:0) + S-Adenosyl-L-methionine => PE-NMe(18:0/18:0) + hydron + S-Adenosylhomocysteine
PE(18:1(9Z)/18:1(9Z)) + S-Adenosyl-L-methionine => PE-NMe(18:1(9Z)/18:1(9Z)) + hydron + S-Adenosylhomocysteine
PE(18:2(9Z,11Z)/18:2(9Z,11Z)) + S-Adenosyl-L-methionine => PE-NMe(18:2(9Z,11Z)/18:2(9Z,11Z)) + hydron + S-Adenosylhomocysteine
PE(20:4(5Z,8Z,11Z,14Z)/20:4(5Z,8Z,11Z,14Z)) + S-Adenosyl-L-methionine => PE-NMe(20:4(5Z,8Z,11Z,14Z)/20:4(5Z,8Z,11Z,14Z)) + hydron + S-Adenosylhomocysteine
PE(10:0/12:0) + S-Adenosyl-L-methionine => PE-NMe(10:0/12:0) + hydron + S-Adenosylhomocysteine
PE(10:0/14:0) + S-Adenosyl-L-methionine => PE-NMe(10:0/14:0) + hydron + S-Adenosylhomocysteine
PE(10:0/15:0) + S-Adenosyl-L-methionine => PE-NMe(10:0/15:0) + hydron + S-Adenosylhomocysteine
PE(10:0/16:0) + S-Adenosyl-L-methionine => PE-NMe(10:0/16:0) + hydron + S-Adenosylhomocysteine
PE(12:0/12:0) + S-Adenosyl-L-methionine => PE-NMe(12:0/12:0) + hydron + S-Adenosylhomocysteine
PE(12:0/14:0) + S-Adenosyl-L-methionine => PE-NMe(12:0/14:0) + hydron + S-Adenosylhomocysteine
PE(12:0/15:0) + S-Adenosyl-L-methionine => PE-NMe(12:0/15:0) + hydron + S-Adenosylhomocysteine
PE(12:0/16:0) + S-Adenosyl-L-methionine => PE-NMe(12:0/16:0) + hydron + S-Adenosylhomocysteine
PE(14:0/15:0) + S-Adenosyl-L-methionine => PE-NMe(14:0/15:0) + hydron + S-Adenosylhomocysteine
PE(10:0/14:1(9Z)) + S-Adenosyl-L-methionine => PE-NMe(10:0/14:1(9Z)) + hydron + S-Adenosylhomocysteine
PE(10:0/14:1(11Z)) + S-Adenosyl-L-methionine => PE-NMe(10:0/14:1(11Z)) + hydron + S-Adenosylhomocysteine
PE(12:0/14:1(9Z)) + S-Adenosyl-L-methionine => PE-NMe(12:0/14:1(9Z)) + hydron + S-Adenosylhomocysteine
PE(12:0/14:1(11Z)) + S-Adenosyl-L-methionine => PE-NMe(12:0/14:1(11Z)) + hydron + S-Adenosylhomocysteine
PE(14:0/14:1(9Z)) + S-Adenosyl-L-methionine => PE-NMe(14:0/14:1(9Z)) + hydron + S-Adenosylhomocysteine
PE(14:0/14:1(11Z)) + S-Adenosyl-L-methionine => PE-NMe(14:0/14:1(11Z)) + hydron + S-Adenosylhomocysteine
PE(14:1(9Z)/15:0) + S-Adenosyl-L-methionine => PE-NMe(14:1(9Z)/15:0) + hydron + S-Adenosylhomocysteine
PE(14:1(11Z)/15:0) + S-Adenosyl-L-methionine => PE-NMe(14:1(11Z)/15:0) + hydron + S-Adenosylhomocysteine
PE(15:0/15:0) + S-Adenosyl-L-methionine => PE-NMe(15:0/15:0) + hydron + S-Adenosylhomocysteine
PE(10:0/20:1(13Z)) + S-Adenosyl-L-methionine => PE-NMe(10:0/20:1(13Z)) + hydron + S-Adenosylhomocysteine
PE(10:0/20:1(11Z)) + S-Adenosyl-L-methionine => PE-NMe(10:0/20:1(11Z)) + hydron + S-Adenosylhomocysteine
PE(14:1(11Z)/20:1(13Z)) + S-Adenosyl-L-methionine => PE-NMe(14:1(11Z)/20:1(13Z)) + hydron + S-Adenosylhomocysteine
PE(14:1(11Z)/20:1(11Z)) + S-Adenosyl-L-methionine => PE-NMe(14:1(11Z)/20:1(11Z)) + hydron + S-Adenosylhomocysteine
PE(16:1(9Z)/18:1(9Z)) + S-Adenosyl-L-methionine => PE-NMe(16:1(9Z)/18:1(9Z)) + hydron + S-Adenosylhomocysteine
PE(16:1(9Z)/18:1(11Z)) + S-Adenosyl-L-methionine => PE-NMe(16:1(9Z)/18:1(11Z)) + hydron + S-Adenosylhomocysteine
PE(16:1(11Z)/18:1(9Z)) + S-Adenosyl-L-methionine => PE-NMe(16:1(11Z)/18:1(9Z)) + hydron + S-Adenosylhomocysteine
PE(16:1(11Z)/18:1(11Z)) + S-Adenosyl-L-methionine => PE-NMe(16:1(11Z)/18:1(11Z)) + hydron + S-Adenosylhomocysteine
PE(10:0/24:1(9Z)) + S-Adenosyl-L-methionine => PE-NMe(10:0/24:1(9Z)) + hydron + S-Adenosylhomocysteine
PE(10:0/24:1(11Z)) + S-Adenosyl-L-methionine => PE-NMe(10:0/24:1(11Z)) + hydron + S-Adenosylhomocysteine
PE(12:0/22:1(9Z)) + S-Adenosyl-L-methionine => PE-NMe(12:0/22:1(9Z)) + hydron + S-Adenosylhomocysteine
PE(12:0/22:1(11Z)) + S-Adenosyl-L-methionine => PE-NMe(12:0/22:1(11Z)) + hydron + S-Adenosylhomocysteine
PE(14:0/20:1(13Z)) + S-Adenosyl-L-methionine => PE-NMe(14:0/20:1(13Z)) + hydron + S-Adenosylhomocysteine
PE(14:0/20:1(11Z)) + S-Adenosyl-L-methionine => PE-NMe(14:0/20:1(11Z)) + hydron + S-Adenosylhomocysteine
PE(14:0/18:0) + S-Adenosyl-L-methionine => PE-NMe(14:0/18:0) + hydron + S-Adenosylhomocysteine
PE(14:1(9Z)/20:0) + S-Adenosyl-L-methionine => PE-NMe(14:1(9Z)/20:0) + hydron + S-Adenosylhomocysteine
PE(14:1(11Z)/20:0) + S-Adenosyl-L-methionine => PE-NMe(14:1(11Z)/20:0) + hydron + S-Adenosylhomocysteine
PE(16:0/18:1(9Z)) + S-Adenosyl-L-methionine => PE-NMe(16:0/18:1(9Z)) + hydron + S-Adenosylhomocysteine
PE(16:0/18:1(11Z)) + S-Adenosyl-L-methionine => PE-NMe(16:0/18:1(11Z)) + hydron + S-Adenosylhomocysteine
PE(16:1(9Z)/18:0) + S-Adenosyl-L-methionine => PE-NMe(16:1(9Z)/18:0) + hydron + S-Adenosylhomocysteine
PE(16:1(11Z)/18:0) + S-Adenosyl-L-methionine => PE-NMe(16:1(11Z)/18:0) + hydron + S-Adenosylhomocysteine
PE(15:1(9Z)/20:1(13Z)) + S-Adenosyl-L-methionine => PE-NMe(15:1(9Z)/20:1(13Z)) + hydron + S-Adenosylhomocysteine
PE(15:1(9Z)/20:1(11Z)) + S-Adenosyl-L-methionine => PE-NMe(15:1(9Z)/20:1(11Z)) + hydron + S-Adenosylhomocysteine
PE(15:1(11Z)/20:1(13Z)) + S-Adenosyl-L-methionine => PE-NMe(15:1(11Z)/20:1(13Z)) + hydron + S-Adenosylhomocysteine
PE(15:1(11Z)/20:1(11Z)) + S-Adenosyl-L-methionine => PE-NMe(15:1(11Z)/20:1(11Z)) + hydron + S-Adenosylhomocysteine
PE(10:0/25:1(9Z)) + S-Adenosyl-L-methionine => PE-NMe(10:0/25:1(9Z)) + hydron + S-Adenosylhomocysteine
PE(10:0/25:1(11Z)) + S-Adenosyl-L-methionine => PE-NMe(10:0/25:1(11Z)) + hydron + S-Adenosylhomocysteine
PE(10:0/20:0) + S-Adenosyl-L-methionine => PE-NMe(10:0/20:0) + hydron + S-Adenosylhomocysteine
PE(12:0/23:1(9Z)) + S-Adenosyl-L-methionine => PE-NMe(12:0/23:1(9Z)) + hydron + S-Adenosylhomocysteine
PE(12:0/23:1(11Z)) + S-Adenosyl-L-methionine => PE-NMe(12:0/23:1(11Z)) + hydron + S-Adenosylhomocysteine
PE(15:0/20:1(13Z)) + S-Adenosyl-L-methionine => PE-NMe(15:0/20:1(13Z)) + hydron + S-Adenosylhomocysteine
PE(15:0/20:1(11Z)) + S-Adenosyl-L-methionine => PE-NMe(15:0/20:1(11Z)) + hydron + S-Adenosylhomocysteine
PE(15:0/16:0) + S-Adenosyl-L-methionine => PE-NMe(15:0/16:0) + hydron + S-Adenosylhomocysteine
PE(15:1(9Z)/20:0) + S-Adenosyl-L-methionine => PE-NMe(15:1(9Z)/20:0) + hydron + S-Adenosylhomocysteine
PE(15:1(11Z)/20:0) + S-Adenosyl-L-methionine => PE-NMe(15:1(11Z)/20:0) + hydron + S-Adenosylhomocysteine
PE(16:0/18:0) + S-Adenosyl-L-methionine => PE-NMe(16:0/18:0) + hydron + S-Adenosylhomocysteine
PE(14:1(9Z)/22:1(9Z)) + S-Adenosyl-L-methionine => PE-NMe(14:1(9Z)/22:1(9Z)) + hydron + S-Adenosylhomocysteine
PE(14:1(9Z)/22:1(11Z)) + S-Adenosyl-L-methionine => PE-NMe(14:1(9Z)/22:1(11Z)) + hydron + S-Adenosylhomocysteine
PE(14:1(11Z)/22:1(9Z)) + S-Adenosyl-L-methionine => PE-NMe(14:1(11Z)/22:1(9Z)) + hydron + S-Adenosylhomocysteine
PE(14:1(11Z)/22:1(11Z)) + S-Adenosyl-L-methionine => PE-NMe(14:1(11Z)/22:1(11Z)) + hydron + S-Adenosylhomocysteine
PE(16:1(9Z)/20:1(13Z)) + S-Adenosyl-L-methionine => PE-NMe(16:1(9Z)/20:1(13Z)) + hydron + S-Adenosylhomocysteine
PE(16:1(9Z)/20:1(11Z)) + S-Adenosyl-L-methionine => PE-NMe(16:1(9Z)/20:1(11Z)) + hydron + S-Adenosylhomocysteine
PE(16:1(11Z)/20:1(13Z)) + S-Adenosyl-L-methionine => PE-NMe(16:1(11Z)/20:1(13Z)) + hydron + S-Adenosylhomocysteine
PE(16:1(11Z)/20:1(11Z)) + S-Adenosyl-L-methionine => PE-NMe(16:1(11Z)/20:1(11Z)) + hydron + S-Adenosylhomocysteine
PE(18:1(9Z)/18:1(11Z)) + S-Adenosyl-L-methionine => PE-NMe(18:1(9Z)/18:1(11Z)) + hydron + S-Adenosylhomocysteine
PE(18:1(11Z)/18:1(9Z)) + S-Adenosyl-L-methionine => PE-NMe(18:1(11Z)/18:1(9Z)) + hydron + S-Adenosylhomocysteine
PE(18:1(11Z)/18:1(11Z)) + S-Adenosyl-L-methionine => PE-NMe(18:1(11Z)/18:1(11Z)) + hydron + S-Adenosylhomocysteine
PE(18:0/18:1(9Z)) + S-Adenosyl-L-methionine => PE-NMe(18:0/18:1(9Z)) + hydron + S-Adenosylhomocysteine
PE(18:0/18:1(11Z)) + S-Adenosyl-L-methionine => PE-NMe(18:0/18:1(11Z)) + hydron + S-Adenosylhomocysteine
PE(10:0/26:1(9Z)) + S-Adenosyl-L-methionine => PE-NMe(10:0/26:1(9Z)) + hydron + S-Adenosylhomocysteine
PE(10:0/26:1(11Z)) + S-Adenosyl-L-methionine => PE-NMe(10:0/26:1(11Z)) + hydron + S-Adenosylhomocysteine
PE(12:0/24:1(9Z)) + S-Adenosyl-L-methionine => PE-NMe(12:0/24:1(9Z)) + hydron + S-Adenosylhomocysteine

## Pathways
Glycerophospholipid metabolism (PW002493); Lysolipid incorporation into ER (PW002532); Lysolipid incorporation into ER PC(10:0/10:0) (PW002780); Lysolipid incorporation into ER PC(14:0/14:0) (PW002783); Lysolipid incorporation into ER PC(16:0/16:0) (PW002784); Glycerophospholipid metabolism (ec00564)

## Metabolites
S-Adenosylhomocysteine; S-Adenosylmethionine; S-Adenosyl-L-methionine; hydron; PE(12:0/16:0); PE(12:0/16:1(9Z)); PE(14:0/16:1(9Z)); PE(14:1(9Z)/16:0); PE(16:0/16:0); PE(16:0/16:1(9Z)); PE(16:0/18:1(9Z)); PE(16:1(9Z)/16:1(9Z)); PE(16:1(9Z)/18:1(9Z)); PE(18:0/18:1(9Z)); PE(18:1(9Z)/18:1(9Z)); PE-NMe(10:0/10:0); PE-NMe(10:0/12:0); PE-NMe(10:0/14:0); PE-NMe(10:0/15:0); PE-NMe(10:0/16:0); PE-NMe(12:0/12:0); PE-NMe(12:0/14:0); PE-NMe(12:0/15:0); PE-NMe(14:0/14:0); PE-NMe(12:0/16:0); PE-NMe(14:0/15:0); PE-NMe(10:0/14:1(9Z)); PE-NMe(10:0/14:1(11Z)); PE-NMe(12:0/14:1(9Z)); PE-NMe(12:0/14:1(11Z)); PE-NMe(14:0/14:1(9Z)); PE-NMe(14:0/14:1(11Z)); PE-NMe(14:1(9Z)/15:0); PE-NMe(14:1(11Z)/15:0); PE-NMe(15:0/15:0); PE-NMe(10:0/20:1(13Z)); PE-NMe(10:0/20:1(11Z)); PE-NMe(10:0/15:1(9Z)); PE-NMe(10:0/15:1(11Z)); PE-NMe(10:0/16:1(9Z)); PE-NMe(10:0/16:1(11Z)); PE-NMe(12:0/18:1(9Z)); PE-NMe(12:0/18:1(11Z)); PE-NMe(12:0/15:1(9Z)); PE-NMe(12:0/15:1(11Z)); PE-NMe(14:0/16:1(9Z)); PE-NMe(14:0/16:1(11Z)); PE-NMe(14:0/15:1(9Z)); PE-NMe(14:0/15:1(11Z)); PE-NMe(14:1(9Z)/16:0); PE-NMe(14:1(11Z)/16:0); PE-NMe(15:0/15:1(9Z)); PE-NMe(15:0/15:1(11Z)); PE-NMe(12:0/16:1(9Z)); PE-NMe(12:0/16:1(11Z)); PE-NMe(14:1(9Z)/14:1(9Z)); PE-NMe(14:1(9Z)/14:1(11Z)); PE-NMe(14:1(11Z)/14:1(9Z)); PE-NMe(14:1(11Z)/14:1(11Z)); PE-NMe(14:1(9Z)/15:1(9Z)); PE-NMe(14:1(9Z)/15:1(11Z)); PE-NMe(14:1(11Z)/15:1(9Z)); PE-NMe(14:1(11Z)/15:1(11Z)); PE-NMe(14:1(9Z)/16:1(9Z)); PE-NMe(14:1(9Z)/16:1(11Z)); PE-NMe(14:1(11Z)/16:1(9Z)); PE-NMe(14:1(11Z)/16:1(11Z)); PE-NMe(15:1(9Z)/15:1(9Z)); PE-NMe(15:1(9Z)/15:1(11Z)); PE-NMe(15:1(11Z)/15:1(9Z)); PE-NMe(15:1(11Z)/15:1(11Z)); PE-NMe(15:1(9Z)/16:1(9Z)); PE-NMe(15:1(9Z)/16:1(11Z)); PE-NMe(15:1(11Z)/16:1(9Z)); PE-NMe(15:1(11Z)/16:1(11Z)); PE-NMe(14:0/16:0); PE-NMe(15:0/16:1(9Z)); PE-NMe(15:0/16:1(11Z)); PE-NMe(15:1(9Z)/16:0); PE-NMe(15:1(11Z)/16:0); PE-NMe(14:1(9Z)/18:1(9Z)); PE-NMe(14:1(9Z)/18:1(11Z)); PE-NMe(14:1(11Z)/18:1(9Z)); PE-NMe(14:1(11Z)/18:1(11Z)); PE-NMe(16:1(9Z)/16:1(9Z)); PE-NMe(16:1(9Z)/16:1(11Z)); PE-NMe(16:1(11Z)/16:1(9Z)); PE-NMe(16:1(11Z)/16:1(11Z)); PE-NMe(10:0/18:1(9Z)); PE-NMe(10:0/18:1(11Z)); PE-NMe(16:0/16:1(9Z)); PE-NMe(16:0/16:1(11Z)); PE-NMe(10:0/22:1(9Z)); PE-NMe(10:0/22:1(11Z)); PE-NMe(10:0/18:0); PE-NMe(12:0/20:1(13Z)); PE-NMe(12:0/20:1(11Z)); PE-NMe(14:0/18:1(9Z)); PE-NMe(14:0/18:1(11Z)); PE-NMe(14:1(9Z)/18:0); PE-NMe(14:1(11Z)/18:0); PE-NMe(16:0/16:0); PE-NMe(15:1(9Z)/18:1(9Z)); PE-NMe(15:1(9Z)/18:1(11Z)); PE-NMe(15:1(11Z)/18:1(9Z)); PE-NMe(15:1(11Z)/18:1(11Z)); PE-NMe(10:0/23:1(9Z)); PE-NMe(10:0/23:1(11Z)); PE-NMe(12:0/18:0); PE-NMe(15:0/18:1(9Z)); PE-NMe(15:0/18:1(11Z)); PE-NMe(15:1(9Z)/18:0); PE-NMe(15:1(11Z)/18:0); PE-NMe(14:1(9Z)/20:1(13Z)); PE-NMe(14:1(9Z)/20:1(11Z)); PE-NMe(14:1(11Z)/20:1(13Z)); PE-NMe(14:1(11Z)/20:1(11Z)); PE-NMe(16:1(9Z)/18:1(9Z)); PE-NMe(16:1(9Z)/18:1(11Z)); PE-NMe(16:1(11Z)/18:1(9Z)); PE-NMe(16:1(11Z)/18:1(11Z)); PE-NMe(10:0/24:1(9Z)); PE-NMe(10:0/24:1(11Z)); PE-NMe(12:0/22:1(9Z)); PE-NMe(12:0/22:1(11Z)); PE-NMe(14:0/20:1(13Z)); PE-NMe(14:0/20:1(11Z)); PE-NMe(14:0/18:0); PE-NMe(14:1(9Z)/20:0); PE-NMe(14:1(11Z)/20:0); PE-NMe(16:0/18:1(9Z)); PE-NMe(16:0/18:1(11Z)); PE-NMe(16:1(9Z)/18:0); PE-NMe(16:1(11Z)/18:0); PE-NMe(15:1(9Z)/20:1(13Z)); PE-NMe(15:1(9Z)/20:1(11Z)); PE-NMe(15:1(11Z)/20:1(13Z)); PE-NMe(15:1(11Z)/20:1(11Z)); PE-NMe(10:0/25:1(9Z)); PE-NMe(10:0/25:1(11Z)); PE-NMe(10:0/20:0); PE-NMe(12:0/23:1(9Z)); PE-NMe(12:0/23:1(11Z)); PE-NMe(15:0/20:1(13Z)); PE-NMe(15:0/20:1(11Z)); PE-NMe(15:0/16:0); PE-NMe(15:1(9Z)/20:0); PE-NMe(15:1(11Z)/20:0); PE-NMe(16:0/18:0); PE-NMe(14:1(9Z)/22:1(9Z)); PE-NMe(14:1(9Z)/22:1(11Z)); PE-NMe(14:1(11Z)/22:1(9Z)); PE-NMe(14:1(11Z)/22:1(11Z)); PE-NMe(16:1(9Z)/20:1(13Z)); PE-NMe(16:1(9Z)/20:1(11Z)); PE-NMe(16:1(11Z)/20:1(13Z)); PE-NMe(16:1(11Z)/20:1(11Z)); PE-NMe(18:1(9Z)/18:1(9Z)); PE-NMe(18:1(9Z)/18:1(11Z)); PE-NMe(18:1(11Z)/18:1(9Z)); PE-NMe(18:1(11Z)/18:1(11Z)); PE-NMe(18:0/18:1(9Z)); PE-NMe(18:0/18:1(11Z)); PE-NMe(10:0/26:1(9Z)); PE-NMe(10:0/26:1(11Z)); PE-NMe(12:0/24:1(9Z)); PE-NMe(12:0/24:1(11Z)); PE-NMe(12:0/20:0); PE-NMe(14:0/22:1(9Z)); PE-NMe(14:0/22:1(11Z)); PE-NMe(14:1(9Z)/22:0); PE-NMe(14:1(11Z)/22:0); PE-NMe(16:0/20:1(13Z)); PE-NMe(16:0/20:1(11Z)); PE-NMe(16:1(9Z)/20:0); PE-NMe(16:1(11Z)/20:0); PE-NMe(18:0/18:0); PE(10:0/10:0); PE(10:0/12:0); PE(10:0/15:0); PE(10:0/16:0); PE(12:0/12:0); PE(12:0/14:0); PE(12:0/15:0); PE(14:0/14:0); PE(14:0/15:0); PE(10:0/14:1(9Z)); PE(10:0/14:1(11Z)); PE(12:0/14:1(9Z)); PE(12:0/14:1(11Z)); PE(14:0/14:1(9Z)); PE(14:0/14:1(11Z)); PE(14:1(9Z)/15:0); PE(14:1(11Z)/15:0); PE(15:0/15:0); PE(10:0/20:1(13Z)); PE(10:0/20:1(11Z)); PE(10:0/15:1(9Z)); PE(10:0/15:1(11Z)); PE(10:0/16:1(9Z)); PE(10:0/16:1(11Z)); PE(12:0/18:1(9Z)); PE(12:0/18:1(11Z)); PE(12:0/15:1(9Z)); PE(12:0/15:1(11Z)); PE(14:0/16:1(11Z)); PE(14:0/15:1(9Z)); PE(14:0/15:1(11Z)); PE(14:1(11Z)/16:0); PE(15:0/15:1(9Z)); PE(15:0/15:1(11Z)); PE(12:0/16:1(11Z)); PE(14:1(9Z)/14:1(9Z)); PE(14:1(9Z)/14:1(11Z)); PE(14:1(11Z)/14:1(9Z)); PE(14:1(11Z)/14:1(11Z)); PE(14:1(9Z)/15:1(9Z)); PE(14:1(9Z)/15:1(11Z)); PE(14:1(11Z)/15:1(9Z)); PE(14:1(11Z)/15:1(11Z)); PE(14:1(9Z)/16:1(9Z)); PE(14:1(9Z)/16:1(11Z)); PE(14:1(11Z)/16:1(9Z)); PE(14:1(11Z)/16:1(11Z)); PE(15:1(9Z)/15:1(9Z)); PE(15:1(9Z)/15:1(11Z)); PE(15:1(11Z)/15:1(9Z)); PE(15:1(11Z)/15:1(11Z)); PE(15:1(9Z)/16:1(9Z)); PE(15:1(9Z)/16:1(11Z)); PE(15:1(11Z)/16:1(9Z)); PE(15:1(11Z)/16:1(11Z)); PE(14:0/16:0); PE(15:0/16:1(9Z)); PE(15:0/16:1(11Z)); PE(15:1(9Z)/16:0); PE(15:1(11Z)/16:0); PE(14:1(9Z)/18:1(9Z)); PE(14:1(9Z)/18:1(11Z)); PE(14:1(11Z)/18:1(9Z)); PE(14:1(11Z)/18:1(11Z)); PE(16:1(9Z)/16:1(11Z)); PE(16:1(11Z)/16:1(9Z)); PE(16:1(11Z)/16:1(11Z)); PE(10:0/18:1(9Z)); PE(10:0/18:1(11Z)); PE(16:0/16:1(11Z)); PE(10:0/22:1(9Z)); PE(10:0/22:1(11Z)); PE(10:0/18:0); PE(12:0/20:1(13Z)); PE(12:0/20:1(11Z)); PE(14:0/18:1(9Z)); PE(14:0/18:1(11Z)); PE(14:1(9Z)/18:0); PE(14:1(11Z)/18:0); PE(15:1(9Z)/18:1(9Z)); PE(15:1(9Z)/18:1(11Z)); PE(15:1(11Z)/18:1(9Z)); PE(15:1(11Z)/18:1(11Z)); PE(10:0/23:1(9Z)); PE(10:0/23:1(11Z)); PE(12:0/18:0); PE(15:0/18:1(9Z)); PE(15:0/18:1(11Z)); PE(15:1(9Z)/18:0); PE(15:1(11Z)/18:0); PE(14:1(9Z)/20:1(13Z)); PE(14:1(9Z)/20:1(11Z)); PE(14:1(11Z)/20:1(13Z)); PE(14:1(11Z)/20:1(11Z)); PE(16:1(9Z)/18:1(11Z)); PE(16:1(11Z)/18:1(9Z)); PE(16:1(11Z)/18:1(11Z)); PE(10:0/24:1(9Z)); PE(10:0/24:1(11Z)); PE(12:0/22:1(9Z)); PE(12:0/22:1(11Z)); PE(14:0/20:1(13Z)); PE(14:0/20:1(11Z)); PE(14:0/18:0); PE(14:1(9Z)/20:0); PE(14:1(11Z)/20:0); PE(16:0/18:1(11Z)); PE(16:1(9Z)/18:0); PE(16:1(11Z)/18:0); PE(15:1(9Z)/20:1(13Z)); PE(15:1(9Z)/20:1(11Z)); PE(15:1(11Z)/20:1(13Z)); PE(15:1(11Z)/20:1(11Z)); PE(10:0/25:1(9Z)); PE(10:0/25:1(11Z)); PE(10:0/20:0); PE(12:0/23:1(9Z)); PE(12:0/23:1(11Z)); PE(15:0/20:1(13Z)); PE(15:0/20:1(11Z)); PE(15:0/16:0); PE(15:1(9Z)/20:0); PE(15:1(11Z)/20:0); PE(16:0/18:0); PE(14:1(9Z)/22:1(9Z)); PE(14:1(9Z)/22:1(11Z)); PE(14:1(11Z)/22:1(9Z)); PE(14:1(11Z)/22:1(11Z)); PE(16:1(9Z)/20:1(13Z)); PE(16:1(9Z)/20:1(11Z)); PE(16:1(11Z)/20:1(13Z)); PE(16:1(11Z)/20:1(11Z)); PE(18:1(9Z)/18:1(11Z)); PE(18:1(11Z)/18:1(9Z)); PE(18:1(11Z)/18:1(11Z)); PE(18:0/18:1(11Z)); PE(10:0/26:1(9Z)); PE(10:0/26:1(11Z)); PE(12:0/24:1(9Z)); PE(12:0/24:1(11Z)); PE(12:0/20:0); PE(14:0/22:1(9Z)); PE(14:0/22:1(11Z)); PE(14:1(9Z)/22:0); PE(14:1(11Z)/22:0); PE(16:0/20:1(13Z)); PE(16:0/20:1(11Z)); PE(16:1(9Z)/20:0); PE(16:1(11Z)/20:0); PE(18:0/18:0); PE(18:2(9Z,11Z)/18:2(9Z,11Z)); PE(20:4(5Z,8Z,11Z,14Z)/20:4(5Z,8Z,11Z,14Z)); PE-NMe(18:2(9Z,11Z)/18:2(9Z,11Z)); PE-NMe(20:4(5Z,8Z,11Z,14Z)/20:4(5Z,8Z,11Z,14Z))

## References
PMID 2445736, PMID 8585325, PMID 9169869, PMID 14562106, PMID 16847258, PMID 17563356